Ortholog: alkylresorcinol/alkylpyrone synthase
KEGG ortholog K16167
Symbol: bpsA, srsA, pks11, pks10

Functional classification:
- KEGG Orthology (KO) > Brite Hierarchies > Protein families: metabolism > Polyketide biosynthesis proteins
- Polyketide biosynthesis proteins > Polyketide synthase (PKS) > Type III PKS > Bacterial type

Genes in model organisms:
- Bacillus subtilis subsp. subtilis 168: bcsA
- Mycobacterium tuberculosis H37Rv: pks10, pks11

Cross-references:
- COG: COG3424

References:
- Nakano C et al. Biosynthesis of aliphatic polyketides by type III polyketide synthase and methyltransferase in Bacillus subtilis. J Bacteriol 191:4916-23 (2009) doi:10.1128/JB.00407-09
- Funabashi M et al. Phenolic lipids synthesized by type III polyketide synthase confer penicillin resistance on Streptomyces griseus. J Biol Chem 283:13983-91 (2008) doi:10.1074/jbc.M710461200
